Kinetic measurements of one enzymatic reaction (part 1 of 5)
Acholeplasma laidlawii: L-lactate dehydrogenase (EC 1.1.1.27). Source: Properties of a fructose-1,6-diphosphate-activated lactate dehydrogenase from Acholeplasma laidlawii type A (PMID 4712565).
  H+ + NADH + Pyruvate => L-Lactate + NAD+; activated by Fructose 1,6-bisphosphate; rate law Hyperbolic; pH 7.2, 22 °C; concentration(Pyruvate) 0.0005 M, Km(Fructose 1,6-bisphosphate) 2.4e-06 M, concentration(Fructose 1,6-bisphosphate) 0 to 0.001 M, concentration(NADH) 0.00015 M
  Pyruvate + H+ + NADH => L-Lactate + NAD+; activated by Fructose 1,6-bisphosphate; pH 7.2, 22 °C; concentration(NADH) 0.00015 M, concentration(Fructose 1,6-bisphosphate) 2e-06 M, concentration(unknown compound) 0.0017 mg/ml, Km(Pyruvate) 0.000258 M
  H+ + Pyruvate + NADH => L-Lactate + NAD+; activated by Fructose 1,6-bisphosphate; pH 7.2, 22 °C; concentration(NADH) 0.00015 M, Km(Pyruvate) 0.000166 M, concentration(unknown compound) 0.0017 mg/ml, concentration(Fructose 1,6-bisphosphate) 4e-06 M
  NADH + Pyruvate + H+ => NAD+ + L-Lactate; activated by Fructose 1,6-bisphosphate; pH 7.2, 22 °C; concentration(unknown compound) 0.0017 mg/ml, concentration(Fructose 1,6-bisphosphate) 1e-05 M, concentration(NADH) 0.00015 M, Km(Pyruvate) 0.000116 M
  NADH + Pyruvate + H+ => L-Lactate + NAD+; activated by Fructose 1,6-bisphosphate; pH 7.2, 22 °C; concentration(Fructose 1,6-bisphosphate) 0.001 M, concentration(unknown compound) 0.0017 mg/ml, Km(Pyruvate) 5.88e-05 M, concentration(NADH) 0.00015 M
  Pyruvate + H+ + NADH => NAD+ + L-Lactate; activated by Fructose 1,6-bisphosphate; pH 7.2, 22 °C; Km(NADH) 7.39e-05 M, concentration(Pyruvate) 0.0005 M, concentration(Fructose 1,6-bisphosphate) 4e-06 M, concentration(unknown compound) 0.0017 mg/ml
  H+ + Pyruvate + NADH => L-Lactate + NAD+; activated by Fructose 1,6-bisphosphate; pH 7.2, 22 °C; concentration(Fructose 1,6-bisphosphate) 1e-05 M, concentration(Pyruvate) 0.0005 M, concentration(unknown compound) 0.0017 mg/ml, Km(NADH) 3.55e-05 M
  Pyruvate + NADH + H+ => NAD+ + L-Lactate; activated by Fructose 1,6-bisphosphate; pH 7.2, 22 °C; Km(NADH) 1.57e-05 M, concentration(Pyruvate) 0.0005 M, concentration(Fructose 1,6-bisphosphate) 0.001 M, concentration(unknown compound) 0.0017 mg/ml
Anas platyrhynchos: L-lactate dehydrogenase (EC 1.1.1.27), LDHB (P13743). Source: The comparative enzymology of lactic dehydrogenases. 3. Properties of the H4 and M4 enzymes from a number of vertebrates (PMID 6022861).
  H+ + NADH + Pyruvate => L-Lactate + NAD+; tissue breast muscle; pH 7.5, 25 °C; concentration(Pyruvate) 0.002 to 0.003 M, concentration(NADH) 0.0001 M, kcat 1433 s^-1, Km(Pyruvate) 0.00015 M
  NAD+ + L-Lactate => NADH + H+ + Pyruvate; tissue breast muscle; pH 8.9, 25 °C; Km(L-Lactate) 0.016 M, concentration(NAD+) 0.0001 to 0.00024 M
Bacillus subtilis: L-lactate dehydrogenase (EC 1.1.1.27), ldh (P13714). Source: Metabolic engineering of Bacillus subtilis for ethanol production: lactate dehydrogenase plays a key role in fermentative metabolism (PMID 17586670).
  H+ + NADH + Pyruvate => L-Lactate + NAD+; concentration(Pyruvate) 0.005 M, Km(NADH) 1.3e-05 M, concentration(NADH) 0 to 0.00015 M
Bos taurus: L-lactate dehydrogenase (EC 1.1.1.27), LDHA (P19858). Source: The Comparative Enzymology of Lactic Dehydrogenases. I. Properties of the Crystalline Beef and Chicken Enzymes (PMID 14213346).
  Pyruvate + H+ + NADH => L-Lactate + NAD+; tissue muscle; recombinant; pH 7.5, 25 °C; Km(Pyruvate) 0.001 M, Vmax 1337 mol s^-1 mol^-1, concentration(Pyruvate) 0 to 0.003 M, concentration(NADH) 0.00012 M
  NAD+ + L-Lactate => NADH + H+ + Pyruvate; tissue muscle; recombinant; pH 7, 25 °C; concentration(L-Lactate) 0 to 0.2 M, Km(L-Lactate) 0.025 M
Bos taurus: L-lactate dehydrogenase (EC 1.1.1.27), LDHA (P19858). Source: The comparative enzymology of lactic dehydrogenases. 3. Properties of the H4 and M4 enzymes from a number of vertebrates (PMID 6022861).
  Pyruvate + H+ + NADH => L-Lactate + NAD+; tissue muscle; pH 7.5, 25 °C; kcat 1337 s^-1, concentration(NADH) 0.0001 M, Km(Pyruvate) 0.00052 M, concentration(Pyruvate) 0.003 M
  NAD+ + L-Lactate => NADH + Pyruvate + H+; tissue muscle; pH 8.9, 25 °C; concentration(NAD+) 0.0001 to 0.00024 M, Km(L-Lactate) 0.025 M
Bos taurus: L-lactate dehydrogenase (EC 1.1.1.27), LDHB (Q5E9B1). Source: The Comparative Enzymology of Lactic Dehydrogenases. I. Properties of the Crystalline Beef and Chicken Enzymes (PMID 14213346).
  H+ + Pyruvate + NADH => L-Lactate + NAD+; tissue heart; recombinant; pH 7.5, 25 °C; Vmax 823.3 mol s^-1 mol^-1, Km(Pyruvate) 0.00014 M, concentration(NADH) 0.00012 M, concentration(Pyruvate) 0 to 0.0006 M
  NAD+ + L-Lactate => H+ + Pyruvate + NADH; tissue heart; recombinant; pH 7, 25 °C; Km(L-Lactate) 0.009 M, concentration(L-Lactate) 0 to 0.04 M
Bos taurus: L-lactate dehydrogenase (EC 1.1.1.27), LDHB (Q5E9B1). Source: The comparative enzymology of lactic dehydrogenases. 3. Properties of the H4 and M4 enzymes from a number of vertebrates (PMID 6022861).
  H+ + NADH + Pyruvate => L-Lactate + NAD+; tissue heart; pH 7.5, 25 °C; Km(Pyruvate) 0.00014 M, kcat 823.3 s^-1, concentration(NADH) 0.0001 M, concentration(Pyruvate) 0.0006 to 0.003 M
  NAD+ + L-Lactate => H+ + NADH + Pyruvate; tissue heart; pH 8.9, 25 °C; Km(L-Lactate) 0.009 M, concentration(NAD+) 0.0001 to 0.00024 M
Bufo calamita: L-lactate dehydrogenase (EC 1.1.1.27). Source: The effects of temperature and pH on the kinetic properties of heart muscle lactate dehydrogenase from anuran amphibians (PMID 1714364).
  H+ + Pyruvate + NADH => L-Lactate + NAD+; tissue heart; pH 7, 15 °C; concentration(NADH) 0.00015 M, Vmax 6.05e-05 ± 2.833e-06 mol s^-1 g^-1, Km(Pyruvate) 1.8e-05 ± 3e-06 M, concentration(Pyruvate) 2e-05 to 0.00638 M
  H+ + Pyruvate + NADH => L-Lactate + NAD+; tissue heart; pH 7.4, 15 °C; concentration(NADH) 0.00015 M, concentration(Pyruvate) 2e-05 to 0.00638 M, Km(Pyruvate) 2.5e-05 ± 3e-06 M, Vmax 6.017e-05 ± 5.667e-06 mol s^-1 g^-1
  NADH + Pyruvate + H+ => L-Lactate + NAD+; tissue heart; pH 8, 15 °C; Km(Pyruvate) 5.7e-05 ± 7e-06 M, concentration(Pyruvate) 2e-05 to 0.00638 M, concentration(NADH) 0.00015 M, Vmax 6.383e-05 ± 4.667e-06 mol s^-1 g^-1
  H+ + Pyruvate + NADH => NAD+ + L-Lactate; tissue heart; pH 7, 20 °C; concentration(Pyruvate) 2e-05 to 0.00638 M, Vmax 7.383e-05 ± 8.167e-06 mol s^-1 g^-1, Km(Pyruvate) 1.6e-05 ± 3e-06 M, concentration(NADH) 0.00015 M
  NADH + H+ + Pyruvate => L-Lactate + NAD+; tissue heart; pH 7.4, 20 °C; concentration(NADH) 0.00015 M, Vmax 8.783e-05 ± 7.333e-06 mol s^-1 g^-1, Km(Pyruvate) 3.9e-05 ± 4e-06 M, concentration(Pyruvate) 2e-05 to 0.00638 M
  NADH + Pyruvate + H+ => L-Lactate + NAD+; tissue heart; pH 8, 20 °C; concentration(NADH) 0.00015 M, Km(Pyruvate) 7.8e-05 ± 9e-06 M, concentration(Pyruvate) 2e-05 to 0.00638 M, Vmax 9e-05 ± 9.667e-06 mol s^-1 g^-1
  NADH + Pyruvate + H+ => L-Lactate + NAD+; tissue heart; pH 7, 30 °C; Km(Pyruvate) 6.1e-05 ± 1.7e-05 M, Vmax 0.0001647 ± 2.517e-05 mol s^-1 g^-1, concentration(NADH) 0.00015 M, concentration(Pyruvate) 2e-05 to 0.00638 M
  NADH + H+ + Pyruvate => L-Lactate + NAD+; tissue heart; pH 7.4, 30 °C; concentration(Pyruvate) 2e-05 to 0.00638 M, concentration(NADH) 0.00015 M, Vmax 0.0001592 ± 1.633e-05 mol s^-1 g^-1, Km(Pyruvate) 8.6e-05 ± 9e-06 M
  NADH + Pyruvate + H+ => L-Lactate + NAD+; tissue heart; pH 8, 30 °C; concentration(NADH) 0.00015 M, concentration(Pyruvate) 2e-05 to 0.00638 M, Vmax 0.0001518 ± 1.25e-05 mol s^-1 g^-1, Km(Pyruvate) 0.000145 ± 1.2e-05 M
  L-Lactate + NAD+ => H+ + NADH + Pyruvate; tissue heart; pH 7, 15 °C; concentration(NAD+) 0.0012 M, Vmax 1e-05 ± 1e-06 mol s^-1 g^-1, concentration(L-Lactate) 0.00048 to 0.05 M, Km(L-Lactate) 0.000862 ± 0.000323 M
  L-Lactate + NAD+ => Pyruvate + H+ + NADH; tissue heart; pH 7.4, 15 °C; Vmax 1.167e-05 ± 1.333e-06 mol s^-1 g^-1, concentration(NAD+) 0.0012 M, concentration(L-Lactate) 0.00048 to 0.05 M, Km(L-Lactate) 0.000567 ± 0.000128 M
  NAD+ + L-Lactate => H+ + NADH + Pyruvate; tissue heart; pH 8, 15 °C; concentration(L-Lactate) 0.00048 to 0.05 M, concentration(NAD+) 0.0012 M, Vmax 1.367e-05 ± 1.167e-06 mol s^-1 g^-1, Km(L-Lactate) 0.000515 ± 8.3e-05 M
  L-Lactate + NAD+ => NADH + Pyruvate + H+; tissue heart; pH 7, 20 °C; concentration(NAD+) 0.0012 M, Vmax 1.15e-05 ± 6.667e-07 mol s^-1 g^-1, Km(L-Lactate) 0.000803 ± 0.000219 M, concentration(L-Lactate) 0.00048 to 0.05 M
  L-Lactate + NAD+ => NADH + H+ + Pyruvate; tissue heart; pH 7.4, 20 °C; concentration(L-Lactate) 0.00048 to 0.05 M, concentration(NAD+) 0.0012 M, Vmax 1.567e-05 ± 1.333e-06 mol s^-1 g^-1, Km(L-Lactate) 0.000641 ± 5.4e-05 M
  L-Lactate + NAD+ => NADH + Pyruvate + H+; tissue heart; pH 8, 20 °C; concentration(L-Lactate) 0.00048 to 0.05 M, Vmax 1.983e-05 ± 2.5e-06 mol s^-1 g^-1, Km(L-Lactate) 0.000616 ± 7.8e-05 M, concentration(NAD+) 0.0012 M
  L-Lactate + NAD+ => H+ + Pyruvate + NADH; tissue heart; pH 7, 30 °C; concentration(NAD+) 0.0012 M, concentration(L-Lactate) 0.00048 to 0.05 M, Vmax 2.717e-05 ± 2.167e-06 mol s^-1 g^-1, Km(L-Lactate) 0.000909 ± 0.000184 M
  L-Lactate + NAD+ => NADH + Pyruvate + H+; tissue heart; pH 7.4, 30 °C; Km(L-Lactate) 0.00094 ± 0.000105 M, concentration(NAD+) 0.0012 M, Vmax 3.867e-05 ± 4.167e-06 mol s^-1 g^-1, concentration(L-Lactate) 0.00048 to 0.05 M
  NAD+ + L-Lactate => Pyruvate + NADH + H+; tissue heart; pH 8, 30 °C; concentration(L-Lactate) 0.00048 to 0.05 M, Km(L-Lactate) 0.001191 ± 0.000202 M, concentration(NAD+) 0.0012 M, Vmax 4.283e-05 ± 5.833e-06 mol s^-1 g^-1
Enterococcus faecalis: L-lactate dehydrogenase (EC 1.1.1.27).
  Pyruvate + NADH + H+ => L-Lactate + NAD+; rate law Activation; pH 5.5, 26 °C; kcat 0.22 ± 0.006 s^-1, concentration(Pyruvate) 0.02 M, concentration(Co2+) 0.005 M, concentration(NADH) 0.0009 M, concentration(unknown compound) 0.0003817 katal l^-1
  H+ + Pyruvate + NADH => NAD+ + L-Lactate; rate law Activation; pH 5.5, 26 °C; concentration(NADH) 0.0009 M, kcat 0.107 ± 0.003 s^-1, concentration(Pyruvate) 0.02 M, concentration(unknown compound) 0.00019 katal l^-1, concentration(Co2+) 0.005 M
  H+ + NADH + Pyruvate => NAD+ + L-Lactate; rate law Activation; pH 5.5, 26 °C; concentration(NADH) 0.0009 M, kcat 0.068 ± 0.002 s^-1, concentration(Co2+) 0.005 M, concentration(Pyruvate) 0.02 M, concentration(unknown compound) 9.5e-05 katal l^-1
  H+ + NADH + Pyruvate => NAD+ + L-Lactate; rate law Activation; pH 5.5, 26 °C; concentration(Pyruvate) 0.02 M, concentration(unknown compound) 4.833e-05 katal l^-1, concentration(Co2+) 0.005 M, kcat 0.039 ± 0.003 s^-1, concentration(NADH) 0.0009 M
  Pyruvate + NADH + H+ => L-Lactate + NAD+; rate law Activation; pH 6.1, 26 °C; concentration(unknown compound) 8.167e-05 katal l^-1, concentration(Pyruvate) 0.02 M, concentration(NADH) 0.0009 M, kcat 0.87 ± 0.01 s^-1, concentration(Fructose 1,6-bisphosphate) 0.0001 M
  NADH + H+ + Pyruvate => L-Lactate + NAD+; rate law Activation; pH 6.1, 26 °C; concentration(Fructose 1,6-bisphosphate) 0.0001 M, kcat 0.88 ± 0.05 s^-1, concentration(unknown compound) 6.167e-05 katal l^-1, concentration(Pyruvate) 0.02 M, concentration(NADH) 0.0009 M
  NADH + Pyruvate + H+ => L-Lactate + NAD+; rate law Activation; pH 6.1, 26 °C; concentration(NADH) 0.0009 M, kcat 0.92 ± 0.03 s^-1, concentration(unknown compound) 4.167e-05 katal l^-1, concentration(Fructose 1,6-bisphosphate) 0.0001 M, concentration(Pyruvate) 0.02 M
  H+ + NADH + Pyruvate => NAD+ + L-Lactate; rate law Activation; pH 6.1, 26 °C; concentration(unknown compound) 2e-05 katal l^-1, concentration(NADH) 0.0009 M, concentration(Fructose 1,6-bisphosphate) 0.0001 M, concentration(Pyruvate) 0.02 M, kcat 0.91 ± 0.04 s^-1
Enterococcus faecalis: L-lactate dehydrogenase (EC 1.1.1.27).
  L-Lactate + NAD+ => H+ + Pyruvate + NADH; activated by Fructose 1,6-bisphosphate; cofactor Mg2+
  NADH + Pyruvate + H+ => L-Lactate + NAD+; activated by Fructose 1,6-bisphosphate; cofactor Mg2+
  NADH + H+ + Pyruvate => NAD+ + L-Lactate; activated by Fructose 1,6-bisphosphate; cofactor Mg2+
  H+ + Pyruvate + NADH => NAD+ + L-Lactate; activated by Fructose 1,6-bisphosphate; cofactor Mg2+
  H+ + NADH + Pyruvate => L-Lactate + NAD+; activated by Fructose 1,6-bisphosphate; cofactor Mg2+
  Pyruvate + H+ + NADH => NAD+ + L-Lactate; cofactor Mg2+
Enterococcus faecalis: L-lactate dehydrogenase (EC 1.1.1.27), ldh2 (Q838C9).
  NAD+ + L-Lactate => NADH + Pyruvate + H+; activated by Fructose 1,6-bisphosphate
Enterococcus faecalis: L-lactate dehydrogenase (EC 1.1.1.27), ldh2 (Q838C9), ldh1 (Q839C1). Source: Fructose 1,6-diphosphate-activated L-lactate dehydrogenase from Streptococcus lactis: kinetic properties and factors affecting activation (PMID 17595).
  NADH + H+ + Pyruvate => L-Lactate + NAD+; activated by Fructose 1,6-bisphosphate; rate law Hill Cooperativity; pH 6.9, 25 °C; concentration(Pyruvate) 0.01 M, S_half(Fructose 1,6-bisphosphate) 8e-06 M, concentration(NADH) 0.000167 M, Hill coefficient(Fructose 1,6-bisphosphate) 1.5, Vmax 0.0006167 katal g^-1, concentration(unknown compound) 0.0013 to 0.0033 mg/ml
Enterococcus faecalis: L-lactate dehydrogenase (EC 1.1.1.27), ldh2 (Q838C9), ldh1 (Q839C1). Source: Kinetics of activation of L-lactate dehydrogenase from Streptococcus faecalis by fructose 1,6-bisphosphate and by metal ions (PMID 3103687).
  NADH + H+ + Pyruvate => NAD+ + L-Lactate; activated by Fructose 1,6-bisphosphate; rate const. 0.91 ± 0.04 s^-1, concentration(Enzyme) 2e-05 katal l^-1, concentration(Pyruvate) 0.02 M, concentration(Fructose 1,6-bisphosphate) 0.0001 M, concentration(NADH) 0.0009 M
  H+ + NADH + Pyruvate => NAD+ + L-Lactate; activated by Fructose 1,6-bisphosphate; concentration(Enzyme) 6.167e-05 katal l^-1, concentration(NADH) 0.0009 M, concentration(Pyruvate) 0.02 M, concentration(Fructose 1,6-bisphosphate) 0.0001 M, rate const. 0.88 ± 0.05 s^-1
  H+ + Pyruvate + NADH => NAD+ + L-Lactate; activated by Fructose 1,6-bisphosphate; rate const. 0.92 ± 0.03 s^-1, concentration(NADH) 0.0009 M, concentration(Pyruvate) 0.02 M, concentration(Enzyme) 4.167e-05 katal l^-1, concentration(Fructose 1,6-bisphosphate) 0.0001 M
  H+ + NADH + Pyruvate => NAD+ + L-Lactate; activated by Co2+; concentration(Co2+) 0.005 M, concentration(Pyruvate) 0.02 M, rate const. 220 ± 0.006 s^-1, concentration(NADH) 0.0008 M, concentration(Enzyme) 0.0003817 katal l^-1
  Pyruvate + NADH + H+ => L-Lactate + NAD+; activated by Co2+; concentration(NADH) 0.0008 M, concentration(Pyruvate) 0.02 M, concentration(Co2+) 0.005 M, rate const. 0.107 ± 0.003 s^-1, concentration(Enzyme) 0.00019 katal l^-1
  NADH + H+ + Pyruvate => L-Lactate + NAD+; activated by Co2+; concentration(Enzyme) 9.5e-05 katal l^-1, rate const. 0.068 ± 0.003 s^-1, concentration(Co2+) 0.005 M, concentration(Pyruvate) 0.02 M, concentration(NADH) 0.0008 M
Enterococcus faecalis: L-lactate dehydrogenase (EC 1.1.1.27), ldh2 (Q838C9), ldh1 (Q839C1). Source: Purification and Properties of a Fructose-1,6-Diphosphate-Activated Lactate Dehydrogenase from Streptococcus faecalis (PMID 4314543).
  H+ + Pyruvate + NADH => NAD+ + L-Lactate; activated by Fructose 1,6-bisphosphate; pH 6.2, 22 °C; concentration(unknown compound) 0.18 mg/ml, concentration(Fructose 1,6-bisphosphate) 2e-05 M, concentration(NADH) 1e-05 to 0.0001 M, concentration(Pyruvate) 0.0005 to 0.005 M, Km(Pyruvate) 0.0134 M, Km(NADH) 0.00076 M
  Pyruvate + H+ + NADH => L-Lactate + NAD+; activated by Fructose 1,6-bisphosphate; pH 6.2, 22 °C; Km(Pyruvate) 0.0064 M, Km(NADH) 0.00025 M, concentration(NADH) 1e-05 to 0.0001 M, concentration(Pyruvate) 0.0005 to 0.005 M, concentration(Fructose 1,6-bisphosphate) 4e-05 M, concentration(unknown compound) 0.18 mg/ml
  H+ + NADH + Pyruvate => L-Lactate + NAD+; activated by Fructose 1,6-bisphosphate; pH 6.2, 22 °C; concentration(Pyruvate) 0.0005 to 0.005 M, Km(NADH) 0.00015 M, concentration(unknown compound) 0.18 mg/ml, Km(Pyruvate) 0.0036 M, concentration(Fructose 1,6-bisphosphate) 8e-05 M, concentration(NADH) 1e-05 to 0.0001 M
  H+ + Pyruvate + NADH => NAD+ + L-Lactate; activated by Fructose 1,6-bisphosphate; pH 6.2, 22 °C; concentration(NADH) 1e-05 to 0.0001 M, concentration(unknown compound) 0.18 mg/ml, concentration(Fructose 1,6-bisphosphate) 0.0002 M, concentration(Pyruvate) 0.0005 to 0.005 M, Km(NADH) 8e-05 M, Km(Pyruvate) 0.0018 M
Enterococcus faecalis: L-lactate dehydrogenase (EC 1.1.1.27), ldh1 (Q839C1).
  NADH + H+ + Pyruvate => NAD+ + L-Lactate; activated by Fructose 1,6-bisphosphate
  L-Lactate + NAD+ => H+ + NADH + Pyruvate; activated by Fructose 1,6-bisphosphate
  NAD+ + L-Lactate => NADH + H+ + Pyruvate; activated by Fructose 1,6-bisphosphate
Enterococcus faecalis: L-lactate dehydrogenase (EC 1.1.1.27), ldh1 (Q839C1), ldh2 (Q838C9). Source: Fructose 1,6-diphosphate-activated L-lactate dehydrogenase from Streptococcus lactis: kinetic properties and factors affecting activation (PMID 17595).
  NADH + H+ + Pyruvate => L-Lactate + NAD+; activated by Fructose 1,6-bisphosphate; rate law Hill Cooperativity; pH 6.9, 25 °C; Hill coefficient(Fructose 1,6-bisphosphate) 1.7, concentration(Pyruvate) 0.01 M, Vmax 0.0004167 katal g^-1, concentration(unknown compound) 0.0013 to 0.0033 mg/ml, S_half(Fructose 1,6-bisphosphate) 1e-05 M, concentration(NADH) 0.000167 M
Enterococcus faecalis: L-lactate dehydrogenase (EC 1.1.1.27), ldh1 (Q839C1), ldh2 (Q838C9). Source: Kinetics of activation of L-lactate dehydrogenase from Streptococcus faecalis by fructose 1,6-bisphosphate and by metal ions (PMID 3103687).
  H+ + NADH + Pyruvate => NAD+ + L-Lactate; activated by Fructose 1,6-bisphosphate; concentration(Fructose 1,6-bisphosphate) 0.0001 M, rate const. 0.87 ± 0.01 s^-1, concentration(NADH) 0.0009 M, concentration(Enzyme) 8.167e-05 katal l^-1, concentration(Pyruvate) 0.02 M
  H+ + Pyruvate + NADH => L-Lactate + NAD+; activated by Co2+; concentration(Enzyme) 4.833e-05 katal l^-1, Vmax 0.00155 ± 0.00015 M, concentration(NADH) 0.0008 M, rate const. 0.039 ± 0.003 s^-1, concentration(Pyruvate) 0.02 M, concentration(Co2+) 0.005 M
  Pyruvate + H+ + NADH => NAD+ + L-Lactate; activated by Co2+; pH 6.1, 26 °C; concentration(Co2+) 0 to 0.005 M, concentration(unknown compound) 0.00019 katal l^-1, rate const. 0.214 ± 0.009 s^-1, Kd(Co2+) 0.00155 ± 0.00015 M, Km(Co2+) 0.00046 ± 4e-05 M
Enterococcus faecalis: L-lactate dehydrogenase (EC 1.1.1.27), ldh1 (Q839C1), ldh2 (Q838C9). Source: Purification and Properties of a Fructose-1,6-Diphosphate-Activated Lactate Dehydrogenase from Streptococcus faecalis (PMID 4314543).
  NADH + H+ + Pyruvate => NAD+ + L-Lactate; activated by Fructose 1,6-bisphosphate; EC50(Fructose 1,6-diphosphate) 4.5e-05 M, concentration(NADH) 0.0001 M, concentration(Pyruvate) 0.005 M, concentration(Enzyme) 0.18 mg/ml, concentration(Fructose 1,6-diphosphate) 0 to 0.001 M
  H+ + NADH + Pyruvate => NAD+ + L-Lactate; activated by Fructose 1,6-bisphosphate; pH 6.2, 22 °C; concentration(NADH) 1e-05 to 0.0001 M, Vmax 0.00265 katal g^-1, Km(NADH) 7e-05 M, concentration(Pyruvate) 0.0005 to 0.005 M, concentration(unknown compound) 0.18 mg/ml, Km(Pyruvate) 0.001 M, concentration(Fructose 1,6-bisphosphate) 0.001 M
Escherichia coli: L-lactate dehydrogenase (EC 1.1.1.27), metB (P00935). Source: Escherichia coli cystathionine gamma-synthase does not obey ping-pong kinetics. Novel continuous assays for the elimination and substitution reactions (PMID 14503880).
  NADH + Pyruvate + H+ => L-Lactate + NAD+; kcat/Km(Pyruvate) 1.1e+05 M^-1 s^-1, concentration(Enzyme) 1.8e-06 M
Gallus gallus: L-lactate dehydrogenase (EC 1.1.1.27), LDHB (P00337). Source: The Comparative Enzymology of Lactic Dehydrogenases. I. Properties of the Crystalline Beef and Chicken Enzymes (PMID 14213346).
  NADH + Pyruvate + H+ => NAD+ + L-Lactate; tissue heart; recombinant; pH 7.5, 25 °C; Km(Pyruvate) 8.9e-05 M, concentration(NADH) 0.00012 M, concentration(Pyruvate) 0 to 0.0004 M, Vmax 758.3 mol s^-1 mol^-1
  NAD+ + L-Lactate => Pyruvate + NADH + H+; tissue heart; recombinant; pH 7, 25 °C; concentration(L-Lactate) 0 to 0.03 M, Km(L-Lactate) 0.007 M
Gallus gallus: L-lactate dehydrogenase (EC 1.1.1.27), LDHB (P00337). Source: The comparative enzymology of lactic dehydrogenases. 3. Properties of the H4 and M4 enzymes from a number of vertebrates (PMID 6022861).
  H+ + Pyruvate + NADH => L-Lactate + NAD+; tissue heart; pH 7.5, 25 °C; kcat 758.3 s^-1, Km(Pyruvate) 8e-05 M, concentration(Pyruvate) 0.0004 to 0.003 M, concentration(NADH) 0.0001 M
  NAD+ + L-Lactate => NADH + H+ + Pyruvate; tissue heart; pH 8.9, 25 °C; concentration(NAD+) 0.0001 to 0.00024 M, Km(L-Lactate) 0.007 M
Gallus gallus: L-lactate dehydrogenase (EC 1.1.1.27), LDHA (P00340). Source: The Comparative Enzymology of Lactic Dehydrogenases. I. Properties of the Crystalline Beef and Chicken Enzymes (PMID 14213346).
  H+ + Pyruvate + NADH => NAD+ + L-Lactate; tissue muscle; recombinant; pH 7.5, 25 °C; Km(Pyruvate) 0.0032 M, concentration(NADH) 0.00012 M, Vmax 1557 mol s^-1 mol^-1, concentration(Pyruvate) 0 to 0.003 M
  L-Lactate + NAD+ => NADH + H+ + Pyruvate; tissue muscle; recombinant; pH 7, 25 °C; Km(L-Lactate) 0.04 M, concentration(L-Lactate) 0 to 0.25 M
Gallus gallus: L-lactate dehydrogenase (EC 1.1.1.27), LDHA (P00340). Source: The comparative enzymology of lactic dehydrogenases. 3. Properties of the H4 and M4 enzymes from a number of vertebrates (PMID 6022861).
  H+ + NADH + Pyruvate => NAD+ + L-Lactate; tissue muscle; pH 7.5, 25 °C; concentration(Pyruvate) 0.003 M, kcat 1557 s^-1, Km(Pyruvate) 0.00032 M, concentration(NADH) 0.0001 M
  NAD+ + L-Lactate => H+ + Pyruvate + NADH; tissue muscle; pH 8.9, 25 °C; concentration(NAD+) 0.0001 to 0.00024 M, Km(L-Lactate) 0.04 M
Geobacillus stearothermophilus: L-lactate dehydrogenase (EC 1.1.1.27).
  NADH + H+ + Pyruvate => L-Lactate + NAD+; recombinant; pH 6, 25 °C; concentration(Pyruvate) 0.01 M, Km(NADH) 1.3e-05 M, concentration(unknown compound) 6e-08 to 2.6e-06 M
  H+ + NADH + Pyruvate => L-Lactate + NAD+; rate law Substrate inhibition; recombinant; concentration(Pyruvate) 1e-06 to 0.01 M, kcat 180 s^-1, kcat/Km(Pyruvate) 3e+06 M^-1 s^-1, concentration(Fructose 1,6-bisphosphate) 0.005 M, concentration(NADH) 0.0002 M, Km(Pyruvate) 6e-05 M, Ki(Pyruvate) 0.02 M
  Pyruvate + H+ + NADH => L-Lactate + NAD+; recombinant; pH 6, 25 °C; Km(NADH) 1.8e-05 M, Kd(NAD+) 0.00011 M, concentration(unknown compound) 2e-06 M, Kd(NADH) 1.7e-06 M, concentration(NADH) 0 to 1.25e-05 M, concentration(Fructose 1,6-bisphosphate) 0.005 M
  H+ + NADH + Pyruvate => L-Lactate + NAD+; rate law Substrate inhibition; recombinant; kcat 177 s^-1, Km(Pyruvate) 5.6e-05 M, concentration(NADH) 0.0002 M, concentration(Fructose 1,6-bisphosphate) 0.005 M, concentration(Pyruvate) 1e-06 to 0.01 M, Ki(Pyruvate) 0.0174 M
Geobacillus stearothermophilus: L-lactate dehydrogenase (EC 1.1.1.27), ldh (P00344). Source: Improved specificity toward substrates with positively charged side chains by site-directed mutagenesis of the L-lactate dehydrogenase of Bacillus stearothermophilus (PMID 7703235).
  L-Lactate + NAD+ => Pyruvate + NADH + H+; concentration(Pyruvate) 0.00013 to 0.00325 M, kcat/Km(Pyruvate) 2.3e+05 M^-1 s^-1, Km(Pyruvate) 0.00065 ± 3e-05 M, concentration(NADH) 0.0002 M, kcat 150 ± 3 s^-1
  NAD+ + L-Lactate => Pyruvate + NADH + H+; Km(Pyruvate) 0.0035 ± 0.0002 M, concentration(Pyruvate) 0.0007 to 0.0175 M, kcat/Km(Pyruvate) 1.4e+04 M^-1 s^-1, kcat 50 ± 1 s^-1, concentration(NADH) 0.0002 M
Geobacillus stearothermophilus: L-lactate dehydrogenase (EC 1.1.1.27), ldh (P00344). Source: Threonine 246 at the active site of the L-lactate dehydrogenase of Bacillus stearothermophilus is important for catalysis but not for substrate binding (PMID 8251493).
  Pyruvate + H+ + NADH => L-Lactate + NAD+; recombinant; pH 6, 25 °C; Km(Pyruvate) 4e-05 M, kcat/Km(Pyruvate) 4.2e+06 M^-1 s^-1, concentration(NADH) 0.0002 M, kcat 166 s^-1
  Pyruvate + H+ + NADH => NAD+ + L-Lactate; Km(Pyruvate) 7e-05 M, kcat 132 s^-1, kcat/Km(Pyruvate) 1.9e+06 M^-1 s^-1, concentration(NADH) 0.0002 M
  NADH + H+ + Pyruvate => L-Lactate + NAD+; kcat 5.1 s^-1, concentration(NADH) 0.0002 M, Km(Pyruvate) 4.5e-05 M, kcat/Km(Pyruvate) 1.1e+05 M^-1 s^-1
  NADH + Pyruvate + H+ => L-Lactate + NAD+; concentration(NADH) 0.0002 M, Km(Pyruvate) 0.04 M, kcat 10 s^-1, kcat/Km(Pyruvate) 250 M^-1 s^-1
  NADH + Pyruvate + H+ => L-Lactate + NAD+; recombinant; pH 6, 25 °C; Km(Pyruvate) 0.005 M, concentration(NADH) 0.0002 M, kcat 247 s^-1, kcat/Km(Pyruvate) 4.9e+04 M^-1 s^-1
  Pyruvate + NADH + H+ => L-Lactate + NAD+; kcat/Km(Pyruvate) 1.3e+04 M^-1 s^-1, Km(Pyruvate) 0.01 M, kcat 133 s^-1, concentration(NADH) 0.0002 M
  NADH + H+ + Pyruvate => L-Lactate + NAD+; Km(Pyruvate) 0.00097 M, concentration(NADH) 0.0002 M, kcat/Km(Pyruvate) 1.2e+04 M^-1 s^-1, kcat 11.8 s^-1
  NADH + Pyruvate + H+ => L-Lactate + NAD+; recombinant; pH 6, 25 °C; concentration(Pyruvate) 0.001 M, Km(NADH) 1.3e-05 M
  NADH + H+ + Pyruvate => L-Lactate + NAD+; Km(NADH) 6.6e-06 M, concentration(Pyruvate) 0.001 M
  NADH + H+ + Pyruvate => NAD+ + L-Lactate; Km(NADH) 8e-07 M, concentration(Pyruvate) 0.001 M
  Pyruvate + NADH + H+ => L-Lactate + NAD+; concentration(Pyruvate) 0.001 M, Km(NADH) 7e-07 M
Hippoglossus stenolepis: L-lactate dehydrogenase (EC 1.1.1.27). Source: The comparative enzymology of lactic dehydrogenases. 3. Properties of the H4 and M4 enzymes from a number of vertebrates (PMID 6022861).
  Pyruvate + H+ + NADH => NAD+ + L-Lactate; tissue skeletal muscle; pH 7.5, 25 °C; concentration(NADH) 0.0001 M, Km(Pyruvate) 0.00059 M, concentration(Pyruvate) 0.003 M, kcat 2650 s^-1
  NAD+ + L-Lactate => Pyruvate + H+ + NADH; tissue skeletal muscle; pH 8.9, 25 °C; concentration(NAD+) 0.0001 to 0.00024 M, Km(L-Lactate) 0.05 M
Homo sapiens: L-lactate dehydrogenase (EC 1.1.1.27).
  Pyruvate + H+ + NADH => NAD+ + L-Lactate; rate law Substrate inhibition; 37 °C; concentration(NADH) 0.00015 M, concentration(Pyruvate) 7e-05 to 0.0135 M, Km(Pyruvate) 0.000398 ± 2.1e-05 M, Vmax 1.66e-05 ± 3.737e-07 M s^-1
  H+ + Pyruvate + NADH => L-Lactate + NAD+; rate law Substrate inhibition; recombinant; pH 6, 25 °C; Ki(Pyruvate) 0.00077 ± 0.00013 M, kcat 143 ± 11 s^-1, Km(Pyruvate) 5.8e-05 ± 9e-06 M, concentration(Pyruvate) 5e-06 to 1 M, concentration(NADH) 0.0002 M, Kd(NAD+) 0.000165 ± 1.2e-05 M, Kd(NADH) 5.3e-07 ± 4e-08 M, concentration(unknown compound) 1e-08 M
  Pyruvate + H+ + NADH => NAD+ + L-Lactate; rate law Michaelis-Menten; pH 7.5, 25 °C; kcat 300 s^-1, concentration(NADH) 0.001 M, kcat/Km(Pyruvate) 1.833e+06 M^-1 s^-1, concentration(Pyruvate) 0.01 M, Km(Pyruvate) 0.00017 M, concentration(unknown compound) 4e-09 to 1e-08 M
  L-Lactate + NAD+ => H+ + NADH + Pyruvate; rate law Michaelis-Menten; pH 9.2, 25 °C; kcat/Km(L-Lactate) 7167 M^-1 s^-1, Km(L-Lactate) 0.011 M, concentration(NAD+) 0.001 M, concentration(L-Lactate) 0.1 M, concentration(unknown compound) 4e-09 to 1e-08 M, kcat 81.67 s^-1
  NADH + H+ + Pyruvate => NAD+ + L-Lactate; rate law Michaelis-Menten; pH 7.5, 25 °C; concentration(Pyruvate) 0.01 M, kcat 216.7 s^-1, concentration(unknown compound) 4e-09 to 1e-08 M, Km(Pyruvate) 5.5e-05 M, kcat/Km(Pyruvate) 4e+06 M^-1 s^-1, concentration(NADH) 0.001 M
  NAD+ + L-Lactate => Pyruvate + NADH + H+; rate law Michaelis-Menten; pH 9.2, 25 °C; concentration(unknown compound) 4e-09 to 1e-08 M, concentration(NAD+) 0.001 M, concentration(L-Lactate) 0.1 M, kcat 50 s^-1, kcat/Km(L-Lactate) 4000 M^-1 s^-1, Km(L-Lactate) 0.013 M
  H+ + NADH + Pyruvate => L-Lactate + NAD+; rate law Competitive inhibition; pH 7.5, 25 °C; concentration(NADH) 0.001 M, Ki(Gossylic nitrile 1,1'-diacetate) 9.1e-06 M, concentration(unknown compound) 4e-09 to 1e-08 M, concentration(Gossylic nitrile 1,1'-diacetate) 5e-07 to 1.5e-06 M, concentration(Pyruvate) 0.01 M
  NADH + H+ + Pyruvate => L-Lactate + NAD+; rate law Competitive inhibition; pH 7.5, 25 °C; concentration(Pyruvate) 0.01 M, Ki(Gossylic lactone) 6e-07 M, concentration(Gossylic lactone) 5e-07 to 1.5e-06 M, concentration(NADH) 0.001 M, concentration(unknown compound) 4e-09 to 1e-08 M
  H+ + NADH + Pyruvate => L-Lactate + NAD+; rate law Competitive inhibition; pH 7.5, 25 °C; Ki(7-p-Trifluoromethylbenzyl-8-deoxyhemigossylic acid) 1.3e-05 M, concentration(7-p-Trifluoromethylbenzyl-8-deoxyhemigossylic acid) 5e-07 to 1.5e-06 M, concentration(unknown compound) 4e-09 to 1e-08 M, concentration(NADH) 0.001 M, concentration(Pyruvate) 0.01 M
  NADH + Pyruvate + H+ => L-Lactate + NAD+; rate law Competitive inhibition; pH 7.5, 25 °C; concentration(Gossylic nitrile 1,1'-diacetate) 5e-07 to 1.5e-06 M, Ki(Gossylic nitrile 1,1'-diacetate) 3.9e-05 M, concentration(unknown compound) 4e-09 to 1e-08 M, concentration(Pyruvate) 0.01 M, concentration(NADH) 0.001 M
  Pyruvate + NADH + H+ => NAD+ + L-Lactate; rate law Competitive inhibition; pH 7.5, 25 °C; Ki(Gossylic lactone) 4e-07 M, concentration(unknown compound) 4e-09 to 1e-08 M, concentration(NADH) 0.001 M, concentration(Gossylic lactone) 5e-07 to 1.5e-06 M, concentration(Pyruvate) 0.01 M
  NADH + H+ + Pyruvate => L-Lactate + NAD+; rate law Competitive inhibition; pH 7.5, 25 °C; concentration(unknown compound) 4e-09 to 1e-08 M, Ki(7-p-Trifluoromethylbenzyl-8-deoxyhemigossylic acid) 8.1e-05 M, concentration(Pyruvate) 0.01 M, concentration(7-p-Trifluoromethylbenzyl-8-deoxyhemigossylic acid) 5e-07 to 1.5e-06 M, concentration(NADH) 0.001 M
  Pyruvate + H+ + NADH => NAD+ + L-Lactate; rate law Michaelis-Menten; pH 7.5, 25 °C; Km(NADH) 5e-06 M, concentration(NADH) 0.001 M, concentration(Pyruvate) 0.01 M, concentration(unknown compound) 4e-09 to 1e-08 M, kcat 300 s^-1, kcat/Km(NADH) 6e+07 M^-1 s^-1
  NAD+ + L-Lactate => NADH + Pyruvate + H+; rate law Michaelis-Menten; pH 9.2, 25 °C; concentration(L-Lactate) 0.1 M, kcat 81.67 s^-1, kcat/Km(NAD+) 8.833e+05 M^-1 s^-1, concentration(unknown compound) 4e-09 to 1e-08 M, concentration(NAD+) 0.001 M, Km(NAD+) 9.3e-05 M
  NADH + H+ + Pyruvate => NAD+ + L-Lactate; rate law Michaelis-Menten; pH 7.5, 25 °C; concentration(unknown compound) 4e-09 to 1e-08 M, kcat/Km(NADH) 2.667e+07 M^-1 s^-1, concentration(NADH) 0.001 M, concentration(Pyruvate) 0.01 M, Km(NADH) 8e-06 M, kcat 216.7 s^-1
  L-Lactate + NAD+ => Pyruvate + NADH + H+; rate law Competitive inhibition; pH 9.2, 25 °C; concentration(NAD+) 0.001 M, concentration(unknown compound) 4e-09 to 1e-08 M, Ki(3-Pyridinealdehyde dinucleotide) 0.0015 M, concentration(L-Lactate) 0.1 M

Reaction: NAD+ + L-Lactate <-> Pyruvate + NADH + H+ (SABIO-RK)